Caption: Synthetic pathway for starting compound 3.
Paper: Synthesis of New Macrocyclic Polyamides as Antimicrobial Agent Candidates. Osama I. Abd El-Salam, et al. Molecules. 2012 Dec;17(12):14510-14521. PMC6268893, SF1
Pathway figure: Synthetic pathway for starting compound 3
